Relations of Homo sapiens EFHD2 in PhosphoSitePlus, through Pathway Commons

EFHD2 has its phosphorylation controlled by CDK1 [PMID 16964243, 17287340, 17446864, 17924679, 18212344, 18234856 and 45 more]; CDK5 [PMID 16964243, 17287340, 17446864, 17924679, 18212344, 18234856 and 45 more].